phthalate degradation (aerobic)

3 reactions in ModelSEED biochemistry, ordered through shared intermediates.

1. R09227 (rxn16089): NADH + O2 + H+ + Phthalate => NAD + Phthalate 3,4-cis-dihydrodiol. EC 1.14.12.-
2. R09228 (rxn16090): NAD + Phthalate 3,4-cis-dihydrodiol <=> NADH + H+ + 3,4-Dihydroxyphthalate. EC 1.3.1.-
3. 3,4-Dihydroxyphthalate carboxy-lyase (3,4-dihydroxybenzoate-forming) (rxn01195): H+ + 3,4-Dihydroxyphthalate <=> CO2 + Protocatechuate. EC 4.1.1.69

Classes: Aromatic Compound Degradation; Degradation/Utilization/Assimilation